Organism: Homo sapiens
Source: CollecTRI2
Regulator class: candidate transcription cofactor
Content: signed links from curated resources and from text mining of abstracts (ExTRI2); counts in brackets are statements of an increase or a decrease

Activated targets (26):
- AGRP (agouti related neuropeptide): ExTRI2 (3 up, 0 down); PMID 36817590
- AR (androgen receptor): ExTRI2; PMID 35740507
- ARNT (aryl hydrocarbon receptor nuclear translocator): ExTRI2 (2 up, 0 down); PMID 30060750, 32989255
- CCL22 (C-C motif chemokine ligand 22): ExTRI2; PMID 22633489
- CCND1 (cyclin D1): ExTRI2 (2 up, 0 down); PMID 30472235
- CD274 (CD274 molecule): ExTRI2 (5 up, 0 down); PMID 35027670
- CTNNB1 (catenin beta 1): ExTRI2; PMID 30472235
- E2F1 (E2F transcription factor 1): ExTRI2; PMID 36780463
- EPCAM (epithelial cell adhesion molecule): ExTRI2 (3 up, 0 down); PMID 33434575
- FLT4 (fms related receptor tyrosine kinase 4): ExTRI2; PMID 34667158
- FOXM1 (forkhead box M1): ExTRI2; PMID 36780463
- HIF1A (hypoxia inducible factor 1 subunit alpha): ExTRI2; PMID 32989255
- IFNGR1 (interferon gamma receptor 1): ExTRI2; PMID 35027670
- IL12B (interleukin 12B): ExTRI2; PMID 22633489
- IL23A (interleukin 23 subunit alpha): ExTRI2 (2 up, 0 down); PMID 35145029, 34936549, 26808229
- MCL1 (MCL1 apoptosis regulator, BCL2 family member): ExTRI2 (2 up, 0 down); PMID 34017391
- MMP1 (matrix metallopeptidase 1): ExTRI2; PMID 29393482
- MMP2 (matrix metallopeptidase 2): ExTRI2 (2 up, 0 down); PMID 30472235
- MMP7 (matrix metallopeptidase 7): ExTRI2; PMID 29393482
- MMP9 (matrix metallopeptidase 9): ExTRI2 (2 up, 0 down); PMID 30472235, 38123979
- MTOR (mechanistic target of rapamycin kinase): ExTRI2; PMID 32989255
- MYC (MYC proto-oncogene, bHLH transcription factor): ExTRI2 (2 up, 0 down); PMID 30472235
- PPARG (peroxisome proliferator activated receptor gamma): ExTRI2; PMID 32080306
- SOX9 (SRY-box transcription factor 9): ExTRI2 (3 up, 0 down); PMID 33434575
- SYVN1 (synoviolin 1): ExTRI2; PMID 34820329
- TLR4 (toll like receptor 4): ExTRI2 (2 up, 0 down); PMID 30527625

Repressed targets (6):
- SOD2 (superoxide dismutase 2): ExTRI2 (1 up, 1 down); PMID 37626981
- BBC3 (BCL2 binding component 3): ExTRI2; PMID 32754284
- CEBPA (CCAAT enhancer binding protein alpha): ExTRI2; PMID 32080306
- TP53 (tumor protein p53): ExTRI2; PMID 22514644, 37989263
- CDKN1A (cyclin dependent kinase inhibitor 1A): ExTRI2 (2 up, 1 down); PMID 22514644, 32754284
- CNR1 (cannabinoid receptor 1): ExTRI2; PMID 36579641

Targets with no sign in the literature, given a positive sign by the database's default rules (5):
- CBLC (Cbl proto-oncogene C): ExTRI2; PMID 38045004
- ID2 (inhibitor of DNA binding 2): ExTRI2; PMID 33182385
- JAG1 (jagged canonical Notch ligand 1): ExTRI2; PMID 34667158
- KDM4E (lysine demethylase 4E): ExTRI2; PMID 15138608
- SOX2 (SRY-box transcription factor 2): ExTRI2; PMID 33182385

Regulator: KDM4D (lysine demethylase 4D)
